2,3,4,5-tetrahydropyridine-2,6-dicarboxylate N-succinyltransferase (dapD, PA3666); also called Tetrahydrodipicolinate N-succinyltransferase, THDP succinyltransferase, THP succinyltransferase, Tetrahydropicolinate succinylase

Organism: Pseudomonas aeruginosa PAO1
Location: Cytoplasm
General function: Involved in 2,3,4,5-tetrahydropyridine-2,6-dicarboxylate N-succinyltransferase activity
Specific function: Succinyl-CoA + (S)-2,3,4,5-tetrahydropyridine- 2,6-dicarboxylate + H(2)O = CoA + N-succinyl-L-2-amino-6- oxoheptanedioate

Metabolites
(S)-2,3,4,5-tetrahydrodipicolinate; Coenzyme A; N-Succinyl-2-amino-6-ketopimelate; Succinyl-CoA; Tetrahydrodipicolinate; Water

Gene Ontology
Component: cell part; cytoplasm; intracellular part
Function: 2,3,4,5-tetrahydropyridine-2,6-dicarboxylate N-succinyltransferase activity; acyltransferase activity; catalytic activity; N-acyltransferase activity; N-succinyltransferase activity; transferase activity; transferase activity, transferring acyl groups; transferase activity, transferring acyl groups other than amino-acyl groups
Process: aspartate family amino acid metabolic process; cellular amino acid and derivative metabolic process; cellular amino acid metabolic process; cellular metabolic process; lysine biosynthetic process; lysine biosynthetic process via diaminopimelate; lysine metabolic process; metabolic process